Ethanol degradation in Elephantulus edwardii (Cape long-eared elephant shrew)

Class: Alcohol metabolism

Sub-pathway: acetate from ethanol
Step 2 of 2: Aldehyde dehydrogenase, cytosolic 1, gene ALDH1, UniProt Q28399, EC 1.2.1.3
  an aldehyde + NAD(+) + H2O = a carboxylate + NADH + 2 H(+) [RHEA:16185]
  Location: Cytoplasm
  Function: Major component of the eye of elephant shrews, which in contrast to other mammals, possesses both a lens- and a non-lens class-1 aldehyde dehydrogenase 1. This eye-specific form is a structural protein of the lens and, in other part of the eye, serves as the major form of ALDH1. Can convert/oxidize retinaldehyde to retinoic acid.
